Protein: LEO1 (LEO1 component of Paf1/RNA polymerase II complex)
Species: Homo sapiens
Database: PhosphoSitePlus regulatory sites
Protein type: Transcription regulation
UniProt: Q8WVC0

Modified sites with a known effect (3):
- S88 phosphorylation: SERSDNRsEASERSD | function: molecular association, regulation; intracellular localization | process: carcinogenesis, inhibited; cell growth, inhibited; apoptosis, induced; transcription, inhibited; signaling pathway regulation | protein binding: CTNNB1 (disrupted) | PMID 30305722
- S91 phosphorylation: SDNRSEAsERSDHED | function: molecular association, regulation; intracellular localization | process: carcinogenesis, inhibited; cell growth, inhibited; apoptosis, induced; transcription, inhibited; signaling pathway regulation | protein binding: CTNNB1 (disrupted) | PMID 30305722
- S110 phosphorylation: DVDQHSGsEAPNDDE | function: molecular association, regulation; intracellular localization | process: carcinogenesis, inhibited; cell growth, inhibited; apoptosis, induced; transcription, inhibited; signaling pathway regulation | protein binding: CTNNB1 (disrupted) | PMID 30305722
